Organism: Bifidobacterium angulatum DSM 20098
Source: RegPrecise 3
Regulator type: Transcription factor
Regulation mode: repressor
Size: 2 genes in 2 operons
Method: comparative genomics reconstruction; positions are relative to the first gene's start codon

Regulated operons:
Operon groL
  Sites: TTGGCACTCTCGCACCTTGAGTGCTAA at -95 (score 7.2); TTAGCACTCAAGGTGCGAGAGTGATAA at -60 (score 7.1)
  groL (BIFANG_00586): Heat shock protein 60 family chaperone GroEL
Operon groS
  Site: TTAGCACTCGAGTTGGCAGAGTGCTAA at -142 (score 7.4)
  groS (BIFANG_00124): Heat shock protein 60 family co-chaperone GroES

Regulon: HrcA regulon
Biological process: Heat shock response
Effector: Heat shock
Regulator family: HrcA
Regulator locus tag: BIFANG_01435
Regulog: HrcA - Bifidobacteriaceae
